MRS5151
Type: synthetic organic

Targets:
- A1 receptor [Adora1] (agonist, selective; pKi 5.0; mouse; PMID 18424135)
- A1 receptor [ADORA1] (agonist, selective; pKi 4.8; human; PMID 18424135)
- A2A receptor [Adora2a] (agonist, selective; pKi 5.0; mouse; PMID 18424135)
- A2A receptor [ADORA2A] (agonist, selective; pKi 5.0; human; PMID 18424135)
- A3 receptor [Adora3] (agonist, selective; pKi 7.6; mouse; PMID 18424135)
- A3 receptor [ADORA3] (agonist, selective; pKi 8.6; human; PMID 18424135)